Type: chemical
Organism: Homo sapiens

Targets:
1. [this chemical] down-regulates the activity of ADRA1A by chemical inhibition. PMID 7651358
2. [this chemical] down-regulates the activity of ADRA1B by chemical inhibition. PMID 7651358
3. [this chemical] down-regulates the activity of ADRA1D by chemical inhibition. PMID 7651358

Regulator: phentolamine
Identifier: CHEBI:8081